Tumor necrosis factor ligand superfamily member 6 (FASLG, UniProt P48023)

Organism: Homo sapiens

Function
Cytokine that binds to TNFRSF6/FAS, a receptor that transduces the apoptotic signal into cells (PubMed:26334989, PubMed:9228058). Involved in cytotoxic T-cell-mediated apoptosis, natural killer cell-mediated apoptosis and in T-cell development (PubMed:9228058, PubMed:7528780, PubMed:9427603). Initiates fratricidal/suicidal activation-induced cell death (AICD) in antigen-activated T-cells contributing to the termination of immune responses (By similarity). TNFRSF6/FAS-mediated apoptosis has also a role in the induction of peripheral tolerance (By similarity). Binds to TNFRSF6B/DcR3, a decoy receptor that blocks apoptosis (PubMed:27806260).

Reactions it takes part in
[Tumor necrosis factor ligand superfamily member 6:Tumor necrosis factor receptor superfamily member 6 (FAS):Fas associated factor 1:FAS-associated death domain protein:Death domain-associated protein 6:Caspase-10] => Dual specificity mitogen-activated protein kinase kinase 4 + Phosphate
Tumor necrosis factor ligand superfamily member 6 + Tumor necrosis factor receptor superfamily member 6 (FAS) => FASL+FAS complex
Forkhead box protein O3 (FOXO3) => Tumor necrosis factor ligand superfamily member 6

Regulation
Tumor necrosis factor ligand superfamily member 6 activates (+) FAS-FAF-FADD-DAXX-Caspase10 complex